# Enolase (gene ENO, UniProt Q1J7I5, HMDBP13111); also called 2-phospho-D-glycerate hydro-lyase, 2-phosphoglycerate dehydratase

Organism: Streptococcus pyogenes MGAS10750
EC: 4.2.1.11
Specific function: Catalyzes the reversible conversion of 2-phosphoglycerate into phosphoenolpyruvate. It is essential for the degradation of carbohydrates via glycolysis.
Domains: Enolase_C (PF00113), Enolase_N (PF03952)

## Pathways
Biosynthesis of amino acids (map01230); Biosynthesis of secondary metabolites (map01110); Carbon metabolism (map01200); glycolysis; Glycolysis / Gluconeogenesis (map00010); Methane metabolism (map00680); Microbial metabolism in diverse environments (map01120); RNA degradation (map03018)

## Gene Ontology
Biological process: glycolysis
Cellular component: phosphopyruvate hydratase complex; cell wall; cell surface; extracellular region
Molecular function: magnesium ion binding; phosphopyruvate hydratase activity

## References
PMID 16636287